EC 1.1.1.100: 3-oxoacyl-[acyl-carrier-protein] reductase (BRENDA) (part 2 of 4)

Karmodiya, K.; Surolia, N. Analyses of co-operative transitions in Plasmodium falciparum beta-ketoacyl acyl carrier protein reductase upon co-factor and acyl carrier protein binding (2006), FEBS J., 273, 4093-4103.
Organisms: Plasmodium falciparum
Protein: gene fabG, no isozymes
Reaction and mechanism: a (3R)-3-hydroxyacyl-[acyl-carrier protein] + NADP+ = a 3-oxoacyl-[acyl-carrier protein] + NADPH + H+ (cofactor and substrate binding kinetics, allosteric regulation mechanism, overview)
Natural substrates and products: 3-oxoacyl-[acyl-carrier protein] + NADPH <=> 3-hydroxyacyl-[acyl-carrier protein] + NADP+
Substrates and products: 3-oxoacyl-[acyl-carrier protein] + NADPH <=> 3-hydroxyacyl-[acyl-carrier protein] + NADP+ (cooperative transitions in the enzyme due to cofactor and [acyl-carrier-protein] binding); acetoacetyl-CoA + NADPH <=> 3-hydroxybutyryl-CoA + NADP+
Cofactors: NADP+ (cooperative transitions in the enzyme due to cofactor and [acyl-carrier-protein] binding, cooperative cofactor binding); NADPH (cooperative transitions in the enzyme due to cofactor and [acyl-carrier-protein] binding, cooperative allosteric cofactor binding in presence of [acyl-carrier-protein])
KM: cooperativity kinetics, binding constants of substrates and cofactors; 0.043 mM for NADPH (pH 6.8, 22°C, recombinant enzyme); 0.43 mM for acetoacetyl-CoA (pH 6.8, 22°C, recombinant enzyme)
kcat: 259 s-1 for NADPH (pH 6.8, 22°C, recombinant enzyme); 259 s-1 for acetoacetyl-CoA (pH 6.8, 22°C, recombinant enzyme)
Specific activity: 59.8 µmol/min/mg (purified recombinant enzyme)
pH optimum: 6.8 (assay at)
Temperature optimum: 22 °C (assay at room temperature)
Cloning: gene fabG, DNA and amino acid sequence determination and analysis, expression of C-terminally His-tagged enzyme in Escherichia coli strain BL21(DE3)
Purification: recombinant C-terminally His-tagged enzyme from Escherichia coli strain BL21(DE3) by nickel affinity chromatography
Application: drug development (the enzyme has no isoforms and thus is a good target for inhibitor design)
Names used: beta-ketoacyl acyl carrier protein reductase; FabG

Li, B.H.; Ma, X.F.; Wu, X.D.; Tian, W.X. Inhibitory activity of chlorogenic acid on enzymes involved in the fatty acid synthesis in animals and bacteria (2006), IUBMB Life, 58, 39-46.
Organisms: Escherichia coli
Protein: gene fabG
Substrates and products: acetoacetyl-CoA + NADPH -> 3-hydroxybutyryl-CoA + NADP+
Cofactors: NADPH
Inhibitors (-): chlorogenic acid (IC50: 0.881-0.948 mM); NADP+ (competitive product inhibition)
Ki: inhibition kinetic analysis
IC50: 0.881-0.948 mM for chlorogenic acid (IC50: 0.881-0.948 mM)
pH optimum: 7 (assay at)
Temperature optimum: 37 °C (assay at)
Cloning: gene fabG, expression of N-terminally His-tagged enzyme in Escherichia coli strain BL21(DE3)
Purification: recombinant N-terminally His-tagged enzyme from Escherichia coli strain BL21(DE3) by nickel affinity chromatography
Names used: beta-ketoacyl-ACP reductase; FabG

Miller, D.J.; Zhang, Y.M.; Rock, C.O.; White, S.W. Structure of RhlG, an essential beta-ketoacyl reductase in the rhamnolipid biosynthetic pathway of Pseudomonas aeruginosa (2006), J. Biol. Chem., 281, 18025-18032.
Organisms: Pseudomonas aeruginosa
Protein: gene rhlG
Natural substrates and products: the enzyme is essential in the rhamnolipid biosynthetic pathway of Pseudomonas aeruginosa
Subunits: dimer (2 * 29000, recombinant enzyme, SDS-PAGE); tetramer (4 * 29000, SDS-PAGE, tetrameric at higher enzyme concentrations)
Molecular weight: 29000 Da (2 * 29000, recombinant enzyme, SDS-PAGE); 29000 Da (4 * 29000, SDS-PAGE, tetrameric at higher enzyme concentrations); 50400 Da (recombinant enzyme, gel filtration); 58400 Da (recombinant enzyme, analytical ultracentrifugation); 116000 Da (recombinant enzyme, analytical ultracentrifugation, tetrameric at higher enzyme concentrations)
Crystal structure: purified native and selenomethionine-labeled recombinant enzyme, hanging drop vapour diffusion method, 18°C, 2.5 mg/ml protein in 50 mm HEPES, pH 7.0, 5 mM Tris, pH 8.0, 0.15 mM ammonium sulfate, 6% PEG 4000, 0.1 M NaCl, 0.5 mM EDTA, and 0.5 mM DTT, mixed with reservoir solution containing 1 M HEPES, pH 7.0, 0.3 M ammonium sulfate, and 12% PEG 4000, plus 1 mM NADPH, X-ray diffraction structure determination and analysis at 2.3 A resolution
Cloning: gene rhlG, expression of His-tagged enzyme in Escherichia coli strain BL21(DE3) or, as selenomethionine-labeled variant in Escherichia coli strain B834 in minimal medium
Purification: recombinant His-tagged enzyme from Escherichia coli strain BL21(DE3) by nickel affinity chromatography
Names used: beta-ketoacyl reductase; RhlG

Karmodiya, K.; Srivastav, R.K.; Surolia, N. Production and purification of refolded recombinant Plasmodium falciparum beta-ketoacyl-ACP reductase from inclusion bodies (2005), Protein Expr. Purif., 42, 131-136.
Organisms: Plasmodium falciparum
Substrates and products: acetoacetyl-CoA + NADPH -> 3-hydroxybutyryl-CoA + NADP+
Cofactors: NADPH
Specific activity: 0.0017-0.0018 µmol/min/mg (recombinant refolded enzyme); 0.0019 µmol/min/mg (recombinant soluble enzyme)
pH optimum: 7.5 (assay at)
Cloning: overexpression of His-tagged enzyme in Escherichia coli strain BL21(DE3) in inclusion bodies
Purification: recombinant His-tagged enzyme from Escherichia coli strain BL21(DE3) solubilized from inclusion bodies and refolded is further purified by nickel affinity chromatography
Renaturation: solubilization of overexpressed recombinant His-tagged enzyme from Escherichia coli strain BL21(DE3) inclusion bodies by 8 M urea, and refolding by dialysis, cation exchange chromatography, and dilution in presence of 0.001 mM NADPH in 20 mM sodium acetate, pH 5.3, 10% glycerol, and 0.05% Tween 20, the refolded enzyme shows 90-95% of soluble enzyme activity
Names used: beta-ketoacyl-ACP reductase; FabG

Mao, Q.; Duax, W.L.; Umland, T.C. Crystallization and X-ray diffraction analysis of the beta-ketoacyl-acyl carrier protein reductase FabG from Aquifex aeolicus VF5 (2007), Acta Crystallogr. Sect. F, 63, 106-109.
Organisms: Aquifex aeolicus VF5
Protein: isoform FabG
Crystal structure: diffraction to 1.8 A, determinantion of initial phases by molecular replacement
Cloning: expression in Escherichia coli
Purification: recombinant protein

Silva, R.G.; Rosado, L.A.; Santos, D.S.; Basso, L.A. Mycobacterium tuberculosis beta-ketoacyl-ACP reductase: alpha-secondary kinetic isotope effects and kinetic and equilibrium mechanisms of substrate binding (2008), Arch. Biochem. Biophys., 471, 1-10.
Organisms: Mycobacterium tuberculosis
Protein: isoform MabA
Reaction and mechanism: a (3R)-3-hydroxyacyl-[acyl-carrier protein] + NADP+ = a 3-oxoacyl-[acyl-carrier protein] + NADPH + H+ (positive cooperativity in binding of NADPH to enzyme, no cooperativity in binding of acetoacyl-CoA. Pre-existing equilibrium of two forms of free MabA in solution followed by a bimolecular association process)
Cofactors: NADPH (positive cooperativity in binding to enzyme)
pH optimum: increase in alpha-secondary deuterium kinetic isotope effect values measured at pH 10 as compared to those obtained at pH 7 points to isotope- and pH-sensitive steps occurring concomitantly
Cloning: expression in Escherichia coli
Purification: recombinant protein, modified purification protocol

Zhang, F.; Luo, S.Y.; Ye, Y.B.; Zhao, W.H.; Sun, X.G.; Wang, Z.Q.; Li, R.; Sun, Y.H.; Tian, W.X.; Zhang, Y.X. The antibacterial efficacy of aceraceous plant may be related to inhibition of bacterial beta-ketoacyl-ACP reductase (FabG) (2008), Biotechnol. Appl. Biochem., 51, 73-78.
Organisms: Escherichia coli, Pseudomonas aeruginosa, Staphylococcus epidermidis
Inhibitors (-): 1,2,3,4,6-penta-O-galloyl-beta-D-glucose (mixed type of inhibition. IC50 value 0.9 microgramm per ml, Ki value 0.21 microgramm per ml) [Escherichia coli]; 1,2,3,4,6-penta-O-galloyl-beta-D-glucose (minimal inhibitory concentration 0.125 mg/ml) [Pseudomonas aeruginosa]; 1,2,3,4,6-penta-O-galloyl-beta-D-glucose (minimal inhibitory concentration 0.25 mg/ml) [Staphylococcus epidermidis]

Nomura, C.T.; Tanaka, T.; Eguen, T.E.; Appah, A.S.; Matsumoto, K.; Taguchi, S.; Ortiz, C.L.; Doi, Y. FabG mediates polyhydroxyalkanoate production from both related and nonrelated carbon sources in recombinant Escherichia coli LS5218 (2008), Biotechnol. Prog., 24, 342-351.
Organisms: Escherichia coli
Variants: F87T (coexpression with fabH mutant F87T and polyhydroxyalkanoate synthase genes enhances the production of short chain length-medium chain length polyhydroxyalkanoate copolymer from both related and unrelated carbon sources)
Cloning: coexpression in Escherichia coli LS5218 with fabH mutant F87T and polyhydroxyalkanoate synthase genes
Application: synthesis (coexpression with fabH mutant F87T and polyhydroxyalkanoate synthase genes enhances the production of short chain length-medium chain length polyhydroxyalkanoate copolymer from both related and unrelated carbon sources. Analysis of polyhydroxyalkanoate accumulation and physical characterization of copolymer)

Karmodiya, K.; Sajad, S.; Sinha, S.; Maity, K.; Suguna, K.; Surolia, N. Conformational stability and thermodynamic characterization of homotetrameric Plasmodium falciparum beta-ketoacyl-ACP reductase (2007), IUBMB Life, 59, 441-449.
Organisms: Plasmodium falciparum
Renaturation: study on guanidinium chloride-induced isothermal and thermal denaturation. Folding/unfolding is completely reversible and a two-state process. Conformational stability, i.e. DELTAGS, and the DELTACP value for the protein unfolding, are 22.68 kcal/mole and 5.83 kcal/(mole K)

Karioti, A.; Skaltsa, H.; Zhang, X.; Tonge, P.J.; Perozzo, R.; Kaiser, M.; Franzblau, S.G.; Tasdemir, D. Inhibiting enoyl-ACP reductase (FabI) across pathogenic microorganisms by linear sesquiterpene lactones from Anthemis auriculata (2008), Phytomedicine, 15, 1125-1129.
Organisms: Plasmodium falciparum K1
Substrates and products: acetoacetyl-CoA + NADPH -> 3-hydroxybutyryl-CoA + NADP+
Cofactors: NADPH
Inhibitors (-): 4-acetoxyanthecotulide (most active linear sesquiterpene lactone from Anthemis auriculata against FabG); 4-hydroxyanthecotulide (linear sesquiterpene lactone from Anthemis auriculata); anthecotulide (linear sesquiterpene lactone from Anthemis auriculata)
IC50: 0.5 mM for 4-acetoxyanthecotulide (pH 7.0, 25°C); 0.75 mM for 4-hydroxyanthecotulide (pH 7.0, 25°C); 1 mM for anthecotulide (pH 7.0, 25°C)
Names used: beta-ketoacyl-ACP reductase; FabG

OHara, P.; Slabas, A.R.; Fawcett, T. Antisense expression of 3-oxoacyl-ACP reductase affects whole plant productivity and causes collateral changes in activity of fatty acid synthase components (2007), Plant Cell Physiol., 48, 736-744.
Organisms: Brassica napus
Protein: bkr3 (Q949M3)
Variants: transformation with 3-oxoacyl-[acyl-carrier-protein] reductase in antisense orientation, driven by either the cauliflower mosaic virus 35S promoter or a seed-specific acyl carrier protein promoter. In plants with altered reductase activity, total seed yield is reduced in all cases. In less severely affected plant lines, seeds have a normal appearance and composition but the yield of seeds is reduced by approximately 50%. In more severely affected lines, reductions in both seed fatty acid content and the number of seeds produced per plant are evident, resulting in a 90% reduction in fatty acid synthesized per plant. Phenotypes are independent of the promoter used. In severely affected lines, a large proportion of seeds show precocious germination, and these have a reduced oleate content and increased levels of polyunsaturated 18-carbon fatty acids, compared with normal seeds of the same line
Cloning: transformation with 3-oxoacyl-[acyl-carrier-protein] reductase in antisense orientation, driven by either the cauliflower mosaic virus 35S promoter or a seed-specific acyl carrier protein promoter

Zaccai, N.R.; Carter, L.G.; Berrow, N.S.; Sainsbury, S.; Nettleship, J.E.; Walter, T.S.; Harlos, K.; Owens, R.J.; Wilson, K.S.; Stuart, D.I.; Esnouf, R.M. Crystal structure of a 3-oxoacyl-(acyl carrier protein) reductase (BA3989) from Bacillus anthracis at 2.4-.ANG. resolution (2007), Proteins Struct. Funct. Bioinform., 70, 562-567.
Organisms: Bacillus anthracis
Protein: Q81JG6
Subunits: tetramer crystallization data
Crystal structure: diffraction to 2.4 A. Final model contains two tetramers displaying 222 symmetry and 575 water molecules in the crystallographic asymmetric unit, but no bound cofactors or substrates
Cloning: expression in Escherichia coli

Vo, M.T.; Lee, K.W.; Jung, Y.M.; Lee, Y.H. Comparative effect of overexpressed phaJ and fabG genes supplementing (R)-3-hydroxyalkanoate monomer units on biosynthesis of mcl-polyhydroxyalkanoate in Pseudomonas putida KCTC1639 (2008), J. Biosci. Bioeng., 106, 95-98.
Organisms: Pseudomonas putida
Protein: fabG (A5HIF6)
Natural substrates and products: (3R)-3-hydroxyacyl-[acyl-carrier protein] + NADP+ -> 3-oxoacyl-[acyl-carrier protein] + NADPH + H+ (beta-oxidation pathway); fabG overexpression tends to depress the biosynthesis of medium-chain-length polyhydroxyalkanoate due to the reversible conversion of (R)-3-hydroxyalkanoate monomer units into 3-ketoacyl-CoA
Cofactors: NADP+
Specific activity: the intrinsic NADPH dependent 3-ketoacyl-CoA reductase activity in the transformant Pseudomonas putida with overexpressed fabG gene increased about 1.6-fold from 0.87 to 1.39 units/mg protein, indicating successful overexpression of the fabGJ genes in Pseudomonas putida KCTC1639.
Source tissue: cell culture (strain KCTC1639)
Molecular weight: 25500 Da (derived from amino acid sequence containing 246 amino acids)
Temperature optimum: 30 °C (assay at)
pI: 5.9 (predicted)
Cloning: Recombinant Escherichia coli (strain DH5alpha) co-expresses the fabG gene. The fabG gene is PCR-cloned using primers derived from the up and down-stream regions of the Pseudomonas putida KT2440 genome.
Names used: 3-ketoacyl-ACP reductase; 3-ketoacyl-acyl carrier protein reductase; FabG

Beaudoin, F.; Wu, X.; Li, F.; Haslam, R.P.; Markham, J.E.; Zheng, H.; Napier, J.A.; Kunst, L. Functional characterization of the Arabidopsis beta-ketoacyl-coenzyme A reductase candidates of the fatty acid elongase (2009), Plant Physiol., 150, 1174-1191.
Organisms: Arabidopsis thaliana
Inhibitors (-): RNAi (suppresses KCR activity, which results in a reduction of cuticular wax load and affects very-long-chain fatty acid composition of sphingolipids, seed triacylglycerols, and root glycerolipids. RNAi-suppressed Arabidopsis KCR1 plants display fused vegetative and reproductive organs, an abnormal root morphology and have abnormal trichome and epidermal cell morphology)
Function: malfunction (loss of KCR1 function results in embryo lethality, which cannot be rescued by KCR2 expression using the KCR1 promoter. Disruption of the KCR2 gene has no obvious phenotypic effect); physiological function (only KCR1 is a functional KCR isoform involved in microsomal fatty acid elongation)
Localisation: endoplasmic reticulum (KCR1 and KCR2)
Source tissue: embryo (KCR1 and KCR2); flower (KCR1 and KCR2); inflorescence (KCR1 and KCR2 present in inflorescence stem); leaf (KCR1 and KCR2); root (only KCR1); silique (KCR1 and KCR2)
Variants: insertional mutants in KCR1 and KCR2
Molecular weight: 35000 Da (sequence analysis, KCR2)
Cloning: YFP-KCR1 and CFP-KCR2 fusion constructs transiently expressed in tobacco under the control of the 35S promoter or in Arabidopsis. KCR1 and KCR2 expressed in the yeast ybr159DELTA mutant
Names used: beta-ketoacyl reductase; KCR1; KCR2

Hoelsch, K.; Havel, J.; Haslbeck, M.; Weuster-Botz, D. Identification, cloning, and characterization of a novel ketoreductase from the cyanobacterium Synechococcus sp. strain PCC 7942 (2008), Appl. Environ. Microbiol., 74, 6697-6702.
Organisms: Synechococcus elongatus PCC 7942 = FACHB-805
Protein: Synpcc7942_0684 (Q31QF3)
Substrates and products: 1,1,1-trifluoroacetone + NADPH -> ? + NADP+ (792% relative activity compared to acetophenone); 2',3',4',5',6'-pentafluoroacetophenone + NADPH -> ? + NADP+ (3023% relative activity compared to acetophenone); 2-octanone + NADPH -> ? + NADP+ (15% relative activity compared to acetophenone); 3'-fluoroacetophenone + NADPH -> ? + NADP+ (100% relative activity compared to acetophenone); 4'-chloroacetophenone + NADPH -> ? + NADP+ (115% relative activity compared to acetophenone); 4'-fluoroacetophenone + NADPH -> ? + NADP+ (62% relative activity compared to acetophenone); acetophenone + NADPH -> ? + NADP+ (100% relative activity); alpha-chloroacetophenone + NADPH -> ? + NADP+ (1885% relative activity compared to acetophenone); ethyl 4-chloroacetoacetate + NADPH -> ? + NADP+ (29454% relative activity compared to acetophenone); ethylbenzoylacetate + NADPH -> ? + NADP+ (892% relative activity compared to acetophenone); propiophenone + NADPH -> ? + NADP+ (123% relative activity compared to acetophenone)
Activators (+): variation of the buffer molarity between 25 mM and 200 mM or addition of NaCl up to 500 mM has no significant effect on enzyme activity
KM: 1.92 mM for ethylbenzoylacetate (with 4 mM NADPH, in 0.1 M sodium phosphate buffer, pH 7.0); 2.71 mM for alpha-chloroacetophenone (with 4 mM NADPH, in 0.1 M sodium phosphate buffer, pH 7.0); 5.72 mM for 2',3',4',5',6'-pentafluoroacetophenone (with 4 mM NADPH, in 0.1 M sodium phosphate buffer, pH 7.0); 6.03 mM for propiophenone (with 4 mM NADPH, in 0.1 M sodium phosphate buffer, pH 7.0); 7.38 mM for 3'-fluoroacetophenone (with 4 mM NADPH, in 0.1 M sodium phosphate buffer, pH 7.0); 8.31 mM for ethyl 4-chloroacetoacetate (with 4 mM NADPH, in 0.1 M sodium phosphate buffer, pH 7.0); 12.29 mM for 4'-fluoroacetophenone (with 4 mM NADPH, in 0.1 M sodium phosphate buffer, pH 7.0); 14.34 mM for 4'-chloroacetophenone (with 4 mM NADPH, in 0.1 M sodium phosphate buffer, pH 7.0); 46.92 mM for acetophenone (with 4 mM NADPH, in 0.1 M sodium phosphate buffer, pH 7.0); 89.2 mM for 1,1,1-trifluoroacetone (with 4 mM NADPH, in 0.1 M sodium phosphate buffer, pH 7.0)
Specific activity: 0.02 µmol/min/mg (with 2-octanone as substrate, 4 mM NADPH, in 0.1 M sodium phosphate buffer, pH 7.0); 0.08 µmol/min/mg (with 4'-fluoroacetophenone as substrate, 4 mM NADPH, in 0.1 M sodium phosphate buffer, pH 7.0); 0.13 µmol/min/mg (with 3'-fluoroacetophenone as substrate, 4 mM NADPH, in 0.1 M sodium phosphate buffer, pH 7.0); 0.13 µmol/min/mg (with acetophenone as substrate, 4 mM NADPH, in 0.1 M sodium phosphate buffer, pH 7.0); 0.15 µmol/min/mg (with 4'-chloroacetophenone as substrate, 4 mM NADPH, in 0.1 M sodium phosphate buffer, pH 7.0); 0.16 µmol/min/mg (with propiophenone as substrate, 4 mM NADPH, in 0.1 M sodium phosphate buffer, pH 7.0); 1.03 µmol/min/mg (with 1,1,1-trifluoroacetone as substrate, 4 mM NADPH, in 0.1 M sodium phosphate buffer, pH 7.0); 1.16 µmol/min/mg (with ethylbenzoylacetate as substrate, 4 mM NADPH, in 0.1 M sodium phosphate buffer, pH 7.0); 2.45 µmol/min/mg (with alpha-chloroacetophenone as substrate, 4 mM NADPH, in 0.1 M sodium phosphate buffer, pH 7.0); 3.93 µmol/min/mg (with 2',3',4',5',6'-pentafluoroacetophenone as substrate, 4 mM NADPH, in 0.1 M sodium phosphate buffer, pH 7.0); 38.29 µmol/min/mg (with ethyl 4-chloroacetoacetate as substrate, 4 mM NADPH, in 0.1 M sodium phosphate buffer, pH 7.0)
Subunits: tetramer (4 * 25500, SDS-PAGE)
Molecular weight: 25500 Da (4 * 25500, SDS-PAGE); 102000 Da (gel filtration)
pH optimum: 8
pH range: 4-10 (pH 4: about 60% of maximal activity, pH 10: about 75% of maximal activity)
Temperature optimum: 44 °C
Temperature range: 30-55 °C (30°C: about 55% of maximal activity, 55°C: about 65% of maximal activity)
Cloning: transformation of the fabG gene encoding 3-ketoacyl-[acyl-carrier-protein] reductase in fusion with a His6-MBP-tag (ligated into vector pETM-41) into Escherichia coli XL-10 Gold. After isolation from XL-10 cells and DNA sequencing, transformed into Escherichia coli Tuner (DE3) cells
Purification: by gel filtration and ion exchange chromatography, to homogeneity
Names used: 3-ketoacyl-[acyl-carrier-protein] reductase

Han, J.; Lu, Q.; Zhou, L.; Liu, H.; Xiang, H. Identification of the polyhydroxyalkanoate (PHA)-specific acetoacetyl coenzyme A reductase among multiple FabG paralogs in Haloarcula hispanica and reconstruction of the PHA biosynthetic pathway in Haloferax volcanii (2009), Appl. Environ. Microbiol., 75, 6168-6175.
Organisms: Haloarcula hispanica, Haloarcula hispanica AS2049, Haloferax volcanii
Cofactors: NADPH (dependent on) [Haloarcula hispanica]
Function: malfunction (DELTAfabG1 cells lose the ability to accumulate poly(3-hydroxybutyrate-co-3-hydroxyvalerate). When the DELTAfabG1 strain is transformed with the fabG1 expression plasmid pWLG1, the capability of polyhydroxyalkanoate accumulation is restored. When the fabG1 gene is disrupted or knocked out, the NADPH-dependent activity of acetoacetyl-CoA reductase in the mutant, the DELTAfabG1 or fabG1-1 strain, is greatly decreased) [Haloarcula hispanica]; malfunction (polyhydroxyalkanoate-defective haloarchaeon) [Haloferax volcanii]; physiological function (FabG1 has the function of supplying precursors for polyhydroxyalkanoate biosynthesis) [Haloarcula hispanica]
Cloning: heterologous coexpression of the polyhydroxyalkanoate synthase genes phaEC together with fabG1 in Haloferax volcanii [Haloarcula hispanica]; heterologous coexpression of the polyhydroxyalkanoate synthase genes phaEC together with Haloarcula hispanica fabG1 reconstructs the polyhydroxyalkanoate biosynthetic pathway [Haloferax volcanii]
Names used: beta-ketoacyl-ACP reductase [Haloferax volcanii, Haloarcula hispanica]; FabG1 [Haloferax volcanii, Haloarcula hispanica]; PHA-specific acetoacetyl-CoA reductase [Haloferax volcanii, Haloarcula hispanica]; PhaB [Haloferax volcanii, Haloarcula hispanica]; polyhydroxyalkanoate-specific acetoacetyl coenzyme A reductase [Haloferax volcanii, Haloarcula hispanica]

Kristan, K.; Bratkovic, T.; Sova, M.; Gobec, S.; Prezelj, A.; Urleb, U. Novel inhibitors of beta-ketoacyl-ACP reductase from Escherichia coli (2009), Chem. Biol. Interact., 178, 310-316.
Organisms: Escherichia coli
Protein: fabG (P0AEK2)
Substrates and products: acetoacetyl-CoA + NADPH + H+ -> D-beta-hydroxybutyryl-CoA + NADP+
Cofactors: NADPH
Inhibitors (-): (E)-1-(4-methylpiperidin-1-yl)-3-phenylprop-2-en-1-one (80% residual activity); (E)-2-nitrophenyl cinnamate; (E)-3-phenoxybenzyl 3-(benzo[d][1,3]dioxol-5-yl)acrylate (61% residual activity); (E)-4-cyanophenyl 3-(benzo[d][1,3]dioxol-5-yl)acrylate; (E)-benzyl 3-(benzo[d][1,3]dioxol-5-yl)acrylate (71% residual activity); (E)-phenyl 3-(benzo[d][1,3]dioxol-5-yl)acrylate (69% residual activity); cinnamic acid derivatives can be accommodated in the substrate-binding region of the active site, above the nicotinamide moiety of the NADPH cofactor; N-(1,3-dioxoisoindolin-2-yl)-2-oxo-2H-chromene-3-carboxamide (69% residual activity)
IC50: 0.18 mM for (E)-phenyl 3-(benzo[d][1,3]dioxol-5-yl)acrylate (pH 7.0); 0.18 mM for (E)-4-cyanophenyl 3-(benzo[d][1,3]dioxol-5-yl)acrylate (pH 7.0); 0.215 mM for N-(1,3-dioxoisoindolin-2-yl)-2-oxo-2H-chromene-3-carboxamide (pH 7.0); 0.45 mM for (E)-2-nitrophenyl cinnamate (pH 7.0)
Storage: -80°C, 10% glycerol
Cloning: pET15b-fabG vector construct transformed into the Escherichia coli BL21 DE3 strain
Purification: by sonication, centrifugation and on Ni-NTA column
Names used: beta-ketoacyl-ACP reductase; beta-ketoacyl-[acyl carrier protein] reductase; FabG

Karmodiya, K.; Modak, R.; Sahoo, N.; Sajad, S.; Surolia, N. Deciphering the key residues in Plasmodium falciparum beta-ketoacyl acyl carrier protein reductase responsible for interactions with Plasmodium falciparum acyl carrier protein (2008), FEBS J., 275, 4756-4766.
Organisms: Plasmodium falciparum
Substrates and products: acetoacetyl-CoA + NADPH -> ? + NADP+ (wild-type shows less activity with acetoacetyl-CoA than with acetoacetyl-[acyl-carrier protein]); acetoacetyl-[acyl-carrier protein] + NADPH -> D-beta-hydroxybutyryl-[acyl-carrier protein] + NADP+ (Arg187 and Arg230 are critical residues for the FabG-acyl-carrier protein interactions, significance of the positively charged/hydrophobic patch located adjacent to the active site cavities of FabG for interactions with acyl carrier protein)
Cofactors: NADPH (3fold enhancement in acyl-carrier protein binding to wild-type in the presence of NADPH)
Inhibitors (-): acyl-carrier protein (inhibition of wild-type with increasing concentrations)
KM: 0.43 mM for acetoacetyl-CoA (wild-type); 0.44 mM for acetoacetyl-CoA (mutant R230A); 0.45 mM for acetoacetyl-CoA (mutant R187A); 0.47 mM for acetoacetyl-CoA (mutant R187A/R230A); 0.47 mM for acetoacetyl-CoA (mutant R187E); 0.49 mM for acetoacetyl-CoA (mutant R230E); 0.58 mM for acetoacetyl-CoA (mutant R187E/R230E)
Specific activity: 2 µmol/min/mg (mutant R187E/R230E, acyl-carrier protein-dependent spectroscopic assay); 3 µmol/min/mg (mutant R187A/R230A, acyl-carrier protein-dependent spectroscopic assay); 4 µmol/min/mg (mutant R230E, acyl-carrier protein-dependent spectroscopic assay); 6.1 µmol/min/mg (mutant R230A, acyl-carrier protein-dependent spectroscopic assay); 6.3 µmol/min/mg (mutant R187E, acyl-carrier protein-dependent spectroscopic assay); 6.9 µmol/min/mg (mutant R187A, acyl-carrier protein-dependent spectroscopic assay); 42.6 µmol/min/mg (mutant R187E/R230E, acyl-carrier protein-independent spectroscopic assay); 45.6 µmol/min/mg (mutant R187A/R230A, acyl-carrier protein-independent spectroscopic assay); 54.2 µmol/min/mg (mutant R230E, acyl-carrier protein-independent spectroscopic assay); 54.5 µmol/min/mg (mutant R187E, acyl-carrier protein-independent spectroscopic assay); 55.3 µmol/min/mg (mutant R230A, acyl-carrier protein-independent spectroscopic assay); 57.9 µmol/min/mg (mutant R187A, acyl-carrier protein-independent spectroscopic assay); 59.8 µmol/min/mg (wild-type, acyl-carrier protein-independent spectroscopic assay); 70.6 µmol/min/mg (wild-type, acyl-carrier protein-dependent spectroscopic assay)
Variants: R187A (kinetic constants (Km and acyl-carrier protein-independent specific activities) remain largely unchanged with respect to wild-type. Exhibits very poor activity in the acyl-carrier protein-dependent spectroscopic assay. No inhibition by increasing concentrations of acyl-carrier protein. 3fold decreased affinity binding to acyl-carrier protein with respect to wild-type); R187A/R230A (kinetic constants (Km and acyl-carrier protein-independent specific activities) remain largely unchanged with respect to wild-type. Exhibits very poor activity in the acyl-carrier protein-dependent spectroscopic assay. 5fold decreased affinity binding to acyl-carrier protein with respect to wild-type); R187E (kinetic constants (Km and acyl-carrier protein-independent specific activities) remain largely unchanged with respect to wild-type. Exhibits very poor activity in the acyl-carrier protein-dependent spectroscopic assay. No inhibition by increasing concentrations of acyl-carrier protein. 4fold decreased affinity binding to acyl-carrier protein with respect to wild-type); R187E/R230E (kinetic constants (Km and acyl-carrier protein-independent specific activities) remain largely unchanged with respect to wild-type. Exhibits very poor activity in the acyl-carrier protein-dependent spectroscopic assay. 80fold decreased affinity binding to acyl-carrier protein with respect to wild-type); R187K (no decreased affinity binding to acyl-carrier protein with respect to wild-type); R230A (kinetic constants (Km and acyl-carrier protein-independent specific activities) remain largely unchanged with respect to wild-type. Exhibits very poor activity in the acyl-carrier protein-dependent spectroscopic assay. No inhibition by increasing concentrations of acyl-carrier protein. 5fold decreased affinity binding to acyl-carrier protein with respect to wild-type); R230E (kinetic constants (Km and acyl-carrier protein-independent specific activities) remain largely unchanged with respect to wild-type. Exhibits very poor activity in the acyl-carrier protein-dependent spectroscopic assay. No inhibition by increasing concentrations of acyl-carrier protein. 41fold decreased affinity binding to acyl-carrier protein with respect to wild-type)
Subunits: homotetramer (4 * 31000, SDS-PAGE, wild-type and mutants)
Molecular weight: 31000 Da (4 * 31000, SDS-PAGE, wild-type and mutants); 110000 Da (gel filtration, wild-type and mutants)
Cloning: wild-type and mutants cloned into the pET-28a(+) vector and expressed in Escherichia coli BL21 (DE3) codon plus
Purification: wild-type and mutants purified to homogeneity using an Ni2+-nitrilotriacetic acid affinity column
Names used: beta-ketoacyl acyl carrier protein reductase; FabG

Sun, Y.H.; Cheng, Q.; Tian, W.X.; Wu, X.D. A substitutive substrate for measurements of beta-ketoacyl reductases in two fatty acid synthase systems (2008), J. Biochem. Biophys. Methods, 70, 850-856.
Organisms: Escherichia coli
Substrates and products: ethyl acetoacetate + NADPH -> ethyl 3-hydroxybutyrate + NADP+; methyl acetoacetate + NADPH -> ? + NADP+ (is not a good substrate as ethyl acetoacetate); propyl acetoacetate + NADPH -> ? + NADP+ (as substrate it is limited to its weak solubility)
Cofactors: NADPH
Inhibitors (-): epigallocatechin gallate
IC50: 0.00554 mM for epigallocatechin gallate (at pH 8.0); 0.0084 mM for epigallocatechin gallate (at pH 8.3); 0.0105 mM for epigallocatechin gallate (at pH 7.5); 0.0336 mM for epigallocatechin gallate (at pH 8.5); 0.0578 mM for epigallocatechin gallate (at pH 7.0); 0.12 mM for epigallocatechin gallate (at pH 9.0); 0.1223 mM for epigallocatechin gallate (at pH 6.5)
KM: 0.01 mM for NADPH; 0.127 mM for ethyl acetoacetate
kcat: 0.3 s-1 for ethyl acetoacetate; 0.59 s-1 for NADPH
pH optimum: 8
Temperature optimum: 45 °C
Storage: -20°C, phosphate buffer, 10% glycerol
Cloning: NH2-terminally His-tagged FabG expressed in Escherichia coli strain BL21(DE3)
Purification: by nickel affinity chromatography
Names used: beta-ketoacyl-ACP reductase; FabG

Gurvitz, A. Caenorhabditis elegans F09E10.3 encodes a putative 3-oxoacyl-thioester reductase of mitochondrial type 2 fatty acid synthase FASII that is functional in yeast (2009), J. Biomed. Biotechnol., 2009, 235868.
Organisms: Caenorhabditis elegans, Saccharomyces cerevisiae
Localisation: mitochondrion [Saccharomyces cerevisiae, Caenorhabditis elegans]
Variants: mutant cells lacking the homologous mitochondrial FASII enzyme 3-oxoacyl-ACP reductase Oar1p [Saccharomyces cerevisiae]
Cloning: expression in Saccharomyces cerevisae mutant cells lacking the homologous mitochondrial FASII enzyme 3-oxoacyl-ACP reductase Oar1p [Caenorhabditis elegans]
Names used: 3-oxoacyl-ACP reductase [Saccharomyces cerevisiae]; 3-oxoacyl-thioester reductase [Caenorhabditis elegans]; Oar1p [Saccharomyces cerevisiae]

Huang, H.; Wu, D.; Tian, W.X.; Ma, X.F.; Wu, X.D. Antimicrobial effect by extracts of rhizome of Alpinia officinarum Hance may relate to its inhibition of beta-ketoacyl-ACP reductase (2008), J. Enzyme Inhib. Med. Chem., 23, 362-368.
Organisms: Pseudomonas aeruginosa, Pseudomonas aeruginosa ATCC 27853, Staphylococcus aureus, Staphylococcus aureus ATCC 25923, Streptococcus pneumoniae, synthetic construct, Streptococcus sp.
Protein: ATCC27853 [Pseudomonas aeruginosa, Pseudomonas aeruginosa ATCC 27853]; ATCC25923 [Staphylococcus aureus, Staphylococcus aureus ATCC 25923]; alpha-haemolytic strain 32213-7 and beta-haemolytic strain 32210-20 [Streptococcus sp.]
Substrates and products: ethyl acetoacetate + NADPH -> ethyl 3-hydroxybutyrate + NADP+ [synthetic construct]
Cofactors: NADPH [synthetic construct]
Inhibitors (-): kaempferol [synthetic construct]; FabG is inhibited by extract of galangal (rhizome of Alpinia officinarum). Minimum inhibitory concentration is above 1.28 mM [Pseudomonas aeruginosa]; FabG is inhibited by extract of galangal (rhizome of Alpinia officinarum). Minimum inhibitory concentration is 0.32-0.64 mM [Staphylococcus aureus]; FabG is inhibited by extract of galangal (rhizome of Alpinia officinarum). Minimum inhibitory concentration is 0.01-0.02 mM [Streptococcus pneumoniae]; FabG is inhibited by extract of galangal (rhizome of Alpinia officinarum). Minimum inhibitory concentration is 0.025-0.05 mM [Streptococcus sp.]; FabG is inhibited by extract of galangal (rhizome of Alpinia officinarum), strongest inhibition with 40% ethanol extract of galangal. Inhibition is consisted of both reversible and irreversible inhibition. Inhibits FabG in a competitive pattern against NADPH, irreversible inhibition presents two phases (slow and fast one) [synthetic construct]; quercetin [synthetic construct]
IC50: IC(50) value of 4.47 microg/ml for extract of galangal, pH 7.0 [synthetic construct]; 0.0212 mM for kaempferol (pH 7.0) [synthetic construct]; 0.3048 mM for quercetin (pH 7.0) [synthetic construct]
pH optimum: 7 (assay conditions) [synthetic construct]
Storage: -80°C, 50% glycerol [synthetic construct]
Cloning: overexpressed in Escherichia coli BL21 (DE3) [synthetic construct]
Purification: by nickel chelation affinity chromatography [synthetic construct]
Application: drug development (galangal extract inhibits FabG, thereby displaying antibacterial ability) [Staphylococcus aureus, Pseudomonas aeruginosa, Streptococcus pneumoniae, Streptococcus sp., synthetic construct]
Names used: beta-ketoacyl-ACP reductase [Staphylococcus aureus, Pseudomonas aeruginosa, Streptococcus pneumoniae, Streptococcus sp., synthetic construct]; FabG [Staphylococcus aureus, Pseudomonas aeruginosa, Streptococcus pneumoniae, Streptococcus sp., synthetic construct]